Regulon: SO1415 regulon
Species: Shewanella pealeana ATCC 700345
Database: RegPrecise 3
Regulator family: TetR
Regulator locus tag: Spea_0326
Regulog: SO1415 - Shewanellaceae
Regulator type: Transcription factor
Regulation mode: repressor
Size: 6 genes in 3 operons
Method: comparative genomics reconstruction; positions are relative to the first gene's start codon

Regulated operons:
- SO1415. Site: ATTCGTGAGTCAGCTCTCGAAT at -247 (score 6.8). Genes: SO1415 (Spea_0326): Transcriptional regulator, TetR family.
- SO1410. Site: ATTCGCGACCGAGCTCACGAAT at -157 (score 5.9). Genes: SO1410 (Spea_0321): periplasmic RmlC-type Cupin domain family protein.
- SO1414-SO1413-SO1412-SO1411. Site: ATTCGAGAGCTGACTCACGAAT at -119 (score 6.8). Genes: SO1414 (Spea_0325): Flavocytochrome c flavin subunit; SO1413 (Spea_0324): Flavocytochrome c heme subunit; SO1412 (Spea_0323): outer membrane beta barrel protein; SO1411 (Spea_0322): conserved hypothetical outer membrane protein.
